MNXR201930: reaction in the MetaNetX namespace

Reaction: reduced [NADPH--hemoprotein reductase] (MNXM1090405) + (E,E)-feruperate (MNXM1377980) + O2 (MNXM735438) = oxidized [NADPH--hemoprotein reductase] (MNXM1090406) + (E,E)-piperate (MNXM31473) + 2 H2O (WATER)
Not balanced or not checked.
Compounds:
- reduced [NADPH--hemoprotein reductase] (MNXM1090405; rheaG:11964)
- (E,E)-feruperate (MNXM1377980; chebi:192832), C12H11O4, charge -1, SMILES COC1=CC(/C=C/C=C/C(=O)[O-])=CC=C1O
- O2 (MNXM735438; chebi:15379), O2, charge 0, SMILES O=O
- oxidized [NADPH--hemoprotein reductase] (MNXM1090406; rheaG:11965)
- (E,E)-piperate (MNXM31473; chebi:192831), C12H9O4, charge -1, SMILES O=C([O-])/C=C/C=C/C1=CC=C2OCOC2=C1
- H2O (WATER; mnx:WATER), H2O, charge 0, SMILES [H]O[H]

The same reaction in each source database:
- Rhea 73555: (E,E)-feruperate + reduced [NADPH--hemoprotein reductase] + O2 = (E,E)-piperate + oxidized [NADPH--hemoprotein reductase] + 2 H2O + H(+)
